Pathway figure: Tracing of metabolic pathways
Paper: High-Speed Tracer Analysis of Metabolism (HS-TrAM). Thomas Brendan Smith, et al. Wellcome Open Res. 2018;3:5. PMC5811808, Figure 1

Caption: The labelling patterns arising from [1,2- 13C] glucose ( A & B) as well as from [U- 13C, 15N] glutamine ( C for 13C labelling and A– C for 15N labelling) are shown. Metabolism of [1,2- 13C] glucose leads to distinctive labelling patterns in lactate and alanine ([2,3- 13C] lactate/alanine when using glycolysis and [3- 13C] lactate/alanine when using the pentose phosphate shunt, PPP) (Panel A). Similarly, glutamate and aspartate express different labelling patterns from [1,2- 13C] glucose, depending whether they were synthesised via pyruvate dehydrogenase (PDH; resulting in [4,5- 13C] glutamate) or via the pyruvate carboxylase (PC; resulting in [2,3- 13C] aspartate) route (Panel B). Metabolisation of labelled glutamine can reveal other anaplerotic pathway activities such as reductive carboxylation (Panel C).
